Regulon: T-box(Thr) regulon
Species: Clostridium difficile 630
Database: RegPrecise 3
Biological process: Amino acid metabolism
Effector: Thr-tRNA
Regulator family: RF00230
Regulog: T-box(Thr) - Clostridiaceae
Regulator type: RNA regulatory element
Size: 1 genes in 1 operons
Method: comparative genomics reconstruction; positions are relative to the first gene's start codon

Regulated operons:
- thrZ. Element: TCATAGTGTTGAAGA... at -301 (score 90.6). Genes: thrZ (CD0574): Threonyl-tRNA synthetase (EC 6.1.1.3).
